Pathway figure: Mid51/Fis1 mitochondrial oligomerization complex drives lysosomal untethering and network dynamics
Paper: Mid51/Fis1 mitochondrial oligomerization complex drives lysosomal untethering and network dynamics. Yvette C. Wong, et al. J Cell Biol. 2022 Oct 3;221(10):e202206140. PMC9437119, F8
Possible Homo sapiens genes, matched automatically to the figure's text: TBC1D15, FIS1, MIF, MFF
Possible Mus musculus genes, matched automatically to the figure's text: Tbc1d15, Rab7, Fis1, Mif, Mff, oe, ur

Caption: Model of mitochondrial and lysosomal network regulation via coupled Mid51/Fis1 oligomerization complex. (A) Model—Normal: (1 and 2) Mid51 and Fis1 undergo coupled oligomerization in a Mid51/Fis1 complex on the outer mitochondrial membrane; (3 and 4) Mid51 oligomers promote Drp1 oligomerization and subsequent Drp1 GTP hydrolysis via Mff (red arrow), while Fis1 oligomers promote TBC1D15 (Rab7-GAP) recruitment to mitochondria to drive Rab7 GTP hydrolysis at mitochondria–lysosome tethers (green arrow). Inhibiting either Mid51/Fis1 oligomerization (Fis1(LA)), Rab7 GTP hydrolysis (TBC1D15(D397A)), or Drp1 GTP hydrolysis (Drp1(K38A); Mid51) disrupts this pathway (grey arrows). See Discussion for details. (B) Rab7 GTP hydrolysis promotes mitochondria–lysosome and inter-lysosomal contact untethering, while Drp1 GTP hydrolysis promotes mitochondrial fission and inter-mitochondrial untethering, resulting in untethering events which help redistribute both mitochondrial and lysosomal networks. (C) Model—Mid51 mutants); left: Mid51(Y240N) Drp1-binding domain mutant which is linked to dominant optic atrophy disrupts Drp1 recruitment but not Mid51 oligomerization, leading to the selective inhibition of Drp1 GTP hydrolysis; right: Mid51(R169W) oligomerization domain mutant which is potentially linked to Parkinson’s disease disrupts Mid51 oligomerization but not Drp1 recruitment, leading to uncoupled and defective Fis1 oligomerization and the selective inhibition of Rab7 GTP hydrolysis, resulting in the misregulation of lysosomal tethering dynamics.
